Relations of Homo sapiens IGF1R in INOH, through Pathway Commons
Pathway Commons derived these pairs by rule from the database's reactions. Any PMIDs belong to those reactions, and may not test the pair. Where INOH names a whole class, such as kinases, every member is listed, tested or not.

IGF1R changes the state of AKT1 [PMID 13678960, 15996891, 16303314, 19946718]; AKT2 [PMID 13678960, 15996891, 16303314]; AKT3 [PMID 13678960, 15996891, 16303314].
IGF1R controls phosphorylation of AKT1 [PMID 15996891, 16303314]; AKT2 [PMID 15996891, 16303314]; AKT3 [PMID 15996891, 16303314].